EC 5.4.99.11: isomaltulose synthase (BRENDA) (part 3 of 4)
Reaction: sucrose = 6-O-alpha-D-glucopyranosyl-D-fructofuranose

Protein in Azotobacter vinelandii: Avin_08330 (C1DMP8) [Jung 2017]
Natural substrates and products in Azotobacter vinelandii: sucrose <=> 6-O-alpha-D-Glucopyranosyl-D-fructofuranose [Jung 2017]
Substrates and products in Azotobacter vinelandii: 4-nitrophenyl alpha-D-glucoside -> ? (wild-type AZOG and enzyme chimeric mutant AZF3) [Jung 2017]; isomaltotriose -> ? (wild-type AZOG) [Jung 2017]; isomaltulose <=> sucrose (wild-type AZOG and enzyme chimeric mutant AZF3) [Jung 2017]; kojibiose -> ? (wild-type AZOG) [Jung 2017]; methyl alpha-D-glucoside -> ? (wild-type AZOG) [Jung 2017]; gene Avin_08330 encodes the putative sucrose isomerase AZOG in the nitrogen-fixing bacterium Azotobacter vinelandii. The enzyme is a type of pseudo-sucrose isomerase harboring the RLDRD motif, a sucrose isomerase-specific region in 329-333. Neither sucrose isomerization nor hydrolysis activities are observed in recombinant AZOG (rAZOG). The rAZOG shows similar substrate specificity to the enzyme from Bacillus sp. O16G as it catalyzes the hydrolysis of isomaltulose and isomaltose, which contain alpha-1,6-glycosidic linkages. rAZOG generates isomaltose from the small substrate methyl-alpha-glucoside (MaG) via intermolecular transglycosylation. In addition, sucrose isomers isomaltulose and trehalulose are produced when 250 mM fructose is added to the MaG reaction mixture. Enzyme substrate specificity, overview. No activity with trehalose, maltose, nigerose, turanose, and panose. Comparison of substrate specificity with oligo-1,6-glucosidase, EC 3.2.1.10, from Bacillus halodurans strain O16G, UniProt ID BH2903, gene BH2903 [Jung 2017]; sucrose <=> 6-O-alpha-D-Glucopyranosyl-D-fructofuranose (wild-type AZOG and enzyme chimeric mutant AZF3) [Jung 2017]; turanose -> ? (enzyme chimeric mutant AZF3) [Jung 2017]
Specific activity in Azotobacter vinelandii: 0.04 µmol/min/mg (recombinant mutant AZF3, pH 6.0, 35°C, substrate isomaltulose) [Jung 2017]; 0.06 µmol/min/mg (recombinant mutant AZF3, pH 6.0, 35°C, substrate turanose) [Jung 2017]; 0.11 µmol/min/mg (recombinant enzyme, pH 6.0, 35°C, substrate sucrose) [Jung 2017]; 0.22 µmol/min/mg (recombinant mutant AZF3, pH 6.0, 35°C, substrate sucrose) [Jung 2017]; 0.52 µmol/min/mg (recombinant enzyme, pH 6.0, 35°C, substrate kojibiose) [Jung 2017]; 0.6 µmol/min/mg (recombinant enzyme, pH 6.0, 35°C, substrate isomaltotriose) [Jung 2017]; 0.97 µmol/min/mg (recombinant enzyme, pH 6.0, 35°C, substrate methyl alpha-D-glucoside) [Jung 2017]; 0.98 µmol/min/mg (recombinant enzyme, pH 6.0, 35°C, substrate isomaltose) [Jung 2017]; 1.03 µmol/min/mg (recombinant mutant AZF3, pH 6.0, 35°C, substrate 4-nitrophenyl-alpha-D-trehalose) [Jung 2017]; 2.33 µmol/min/mg (recombinant enzyme, pH 6.0, 35°C, substrate isomaltulose) [Jung 2017]; 2.9 µmol/min/mg (recombinant enzyme, pH 6.0, 35°C, substrate 4-nitrophenyl alpha-D-trehalose) [Jung 2017]
Variants in Azotobacter vinelandii: construction of chimeric mutant enzymes AZF3 and AZF5 from sucrose isomerase AZOG of Azotobacter vinelanddii and and sucrose isomerase, encoded by esi gene, from Enterobacter sp. FMB-1. Mutant AZF3 has the N-terminal region of Enterobacter SIase and C-terminal region of AZOG, while mutant AZF5 contains the N-terminal region of AZOG and C-terminal region of Enterobacter SIase. Determination of transglycosylation activity, overview. Mutant AZF3 shows altered substrate specificity and reduced activity compared to the wild-type enzyme [Jung 2017]
pH optimum in Azotobacter vinelandii: 6 (assay at) [Jung 2017]
Temperature optimum in Azotobacter vinelandii: 30-35 °C (assay at) [Jung 2017]
Cloning in Azotobacter vinelandii: gene Avin_08330, sequence comparisons and phylogenetic tree, recombinant expression of wild-type AZOG enzyme and chimeric mutants AZF3 and AZF5 in Escherichia coli strain BL21(DE3) [Jung 2017]
Names used in Azotobacter vinelandii: Avin_08330 [Jung 2017]; AZOG [Jung 2017]; SIase [Jung 2017]; sucrose isomerase [Jung 2017]

Protein in Raoultella planticola: Q6XKX6 [Wu 2005]; Q6XKX6 (i.e. Klebsiella planticola) [Mu 2014]
Natural substrates and products in Raoultella planticola: sucrose <=> 6-O-alpha-D-Glucopyranosyl-D-fructofuranose [Mu 2014]
Substrates and products in Raoultella planticola: sucrose => alpha-D-glucopyranosyl-1,6-D-fructofuranose + alpha-D-glucopyranosyl-1,1-D-fructofuranose (product: ratio of alpha-D-glucopyranosyl-1,6-D-fructofuranose to alpha-D-glucopyranosyl-1,1-D-fructofuranose produced is about 8:1 across pH- and temperature-range. Enzyme converts 84% of sucrose present in assay within 2 h) [Wu 2005]; the enzyme catalyzes the enzymatic rearrangement of the alpha-1,2 linkage between glucose and fructose to an alpha-1,6 linkage (producing isomaltulose) or alpha-1,4 linkage (producing trehalulose). In addition, the enzyme hydrolyzes sucrose to produce small amounts of glucose and fructose monosaccharides [Mu 2014]
KM in Raoultella planticola: ratio of Kcat/KM-value is 0.000062 per M and s [Wu 2005]; 76 mM for sucrose (pH 6.0, 30°C) [Wu 2005]; 0.076 mM for sucrose (recombinant enzyme, pH not specified in the publication, 35°C) [Mu 2014]
kcat/KM in Raoultella planticola: 6.19 mM-1 s-1 for sucrose (recombinant enzyme, pH not specified in the publication, 35°C) [Mu 2014]
Specific activity in Raoultella planticola: 351 µmol/min/mg (pH 6.0, 30°C) [Wu 2005]; 351 µmol/min/mg (recombinant enzyme, pH not specified in the publication, 35°C) [Mu 2014]
Function in Raoultella planticola: physiological function (physiological functions of isomaltulose and biochemical properties of sucrose isomerases, as well as biological isomaltulose production from sucrose using sucrose isomerase, overview) [Mu 2014]
pH optimum in Raoultella planticola: 6 [Wu 2005]
pH range in Raoultella planticola: 4-7 [Wu 2005]
Temperature optimum in Raoultella planticola: 35 °C [Wu 2005, Mu 2014]
Thermal stability in Raoultella planticola: 22 °C (50% glycerol, 60% residual activity after 15 days) [Wu 2005]
Storage in Raoultella planticola: -20°C, 50% glycerol, stable for at least 6 months [Wu 2005]; 22°C, 50% glycerol, 60% residual activity after 15 days [Wu 2005]
Cloning in Raoultella planticola: expression in Escherichia coli, with His-tag [Wu 2005]; recombinant enzyme expression from tac vector [Mu 2014]
Application in Raoultella planticola: in contrast to sucrose, isomaltulose is scarcely fermented by oral microbes and effectively inhibits the formation of water-insoluble glucans, showing that it is particularly suitable as a noncariogenic sucrose replacement [Mu 2014]; synthesis (isomaltulose (alpha-D-glucopyranosyl-1,6-D fructofuranose) is a carbohydrate used as ideal sucrose substitute. Sucrose isomerase is widely used in industries for the production of isomaltulose. The enzyme catalyzes the isomerization of sucrose into isomaltulose and trehalulose and may hydrolyze sucrose to produce small amounts of glucose and fructose) [Mu 2014]
Names used in Raoultella planticola: Sucrose alpha-glucosyltransferase [Mu 2014]; sucrose isomerase [Mu 2014]; Trehalulose synthase [Mu 2014]

Protein in Klebsiella sp. LX3: studied in [Zhang 2003b]; palI (Q8KR84) [Mu 2014]
Natural substrates and products in Klebsiella sp. LX3: sucrose <=> 6-O-alpha-D-Glucopyranosyl-D-fructofuranose [Mu 2014]
Substrates and products in Klebsiella sp. LX3: sucrose -> alpha-D-glucopyranosyl-1,6-D-fructofuranose + alpha-D-glucopyranosyl-1,1-D-fructofuranose (two-step reaction mechanism for hydrolysis and isomerization, which occurs in the same pocket) [Zhang 2003b]; the enzyme catalyzes the enzymatic rearrangement of the alpha-1,2 linkage between glucose and fructose to an alpha-1,6 linkage (producing isomaltulose) or alpha-1,4 linkage (producing trehalulose). In addition, the enzyme hydrolyzes sucrose to produce small amounts of glucose and fructose monosaccharides [Mu 2014]
KM in Klebsiella sp. LX3: 0.0546 mM for sucrose (recombinant enzyme, pH not specified in the publication, 35°C) [Mu 2014]
Specific activity in Klebsiella sp. LX3: 328 µmol/min/mg (recombinant enzyme, pH not specified in the publication, 35°C) [Mu 2014]
Function in Klebsiella sp. LX3: physiological function (physiological functions of isomaltulose and biochemical properties of sucrose isomerases, as well as biological isomaltulose production from sucrose using sucrose isomerase, overview) [Mu 2014]
Subunits in Klebsiella sp. LX3: x * 69940, recombinant enzyme [Mu 2014]
Temperature optimum in Klebsiella sp. LX3: 35 °C [Mu 2014]
pI in Klebsiella sp. LX3: 6.62 (recombinant enzyme) [Mu 2014]
Crystal structure in Klebsiella sp. LX3: hanging-drop vapor diffusion method, structure solved at 2.2 A resolution [Zhang 2003b]; crystal structure determination, PDB ID 1M53 [Mu 2014]
Cloning in Klebsiella sp. LX3: recombinant enzyme expression [Mu 2014]
Application in Klebsiella sp. LX3: in contrast to sucrose, isomaltulose is scarcely fermented by oral microbes and effectively inhibits the formation of water-insoluble glucans, showing that it is particularly suitable as a noncariogenic sucrose replacement [Mu 2014]; synthesis (isomaltulose (alpha-D-glucopyranosyl-1,6-D fructofuranose) is a carbohydrate used as ideal sucrose substitute. Sucrose isomerase is widely used in industries for the production of isomaltulose. The enzyme catalyzes the isomerization of sucrose into isomaltulose and trehalulose and may hydrolyze sucrose to produce small amounts of glucose and fructose) [Mu 2014]
Names used in Klebsiella sp. LX3: Sucrose alpha-glucosyltransferase [Mu 2014]; sucrose isomerase [Mu 2014]; Trehalulose synthase [Mu 2014]

Protein in Rhizobium sp.: mutB (M1E1F6) (gene mutB) [Lipski 2013]; mutB (M1E1F3), mutB (M1E1F6), mutB (M1E1F7) (mutB (M1E1F3): i.e. Pseudomonas mesoacidophila MX-45, gene mutB; mutB (M1E1F6): i.e. Pseudomonas mesoacidophila MX-45, gene mutB; mutB (M1E1F7): i.e. Pseudomonas mesoacidophila MX-45, gene mutB) [Goulter 2012]
Natural substrates and products in Rhizobium sp.: the enzyme catalyzes the isomerization of sucrose (alpha-D-glucosylpyranosyl-1,2-beta-D-fructofuranose) to trehalulose (alpha-D-glucosylpyranosyl-1,1-D-fructofuranose) and isomaltulose (alpha-D-glucosylpyranosyl-1,6-D-fructofuranose) as the main products, and produces glucose and fructose in residual amounts because of sucrose hydrolysis [Lipski 2013]; sucrose -> 1-O-alpha-D-glucopyranosyl-D-fructofuranose + alpha-D-glucosylpyranosyl-1,6-D-fructofuranose (product: main products) [Lipski 2013]; sucrose -> 1-O-alpha-D-glucopyranosyl-D-fructofuranose + alpha-D-glucosylpyranosyl-1,6-D-fructofuranose (product: high product specificity for trehalulose (alpha-D-glucosylpyranosyl-1,6-D-fructofuranose)) [Goulter 2012]
Substrates and products in Rhizobium sp.: sucrose -> 1-O-alpha-D-glucopyranosyl-D-fructofuranose + alpha-D-glucosylpyranosyl-1,6-D-fructofuranose [Goulter 2012]
Function in Rhizobium sp.: evolution (the enzyme belongs to the glycoside hydrolase family 13 (GH13) in the CAZy classification) [Lipski 2013]; active site structure and substrate and ligand binding structures, overview [Lipski 2013]
Variants in Rhizobium sp.: F164L (site-directed mutagenesis, three-dimensional structure from crystal structure analysis, comparison to the wild-type. The mutant shows hydrolytic activity converting sucrose to glucose and fructose, kinetics) [Lipski 2013]; R284C (site-directed mutagenesis, three-dimensional structure from crystal structure analysis, comparison to the wild-type. The mutant shows hydrolytic activity converting sucrose to glucose and fructose, kinetics. Presence of Mg2+, Ca2+ and Zn2+ ions and glucose have no effect on the activity of the R284C mutant) [Lipski 2013]
Crystal structure in Rhizobium sp.: purified recombinant enzyme mutants R284C in complex with transition-state mimic deoxynojirimycin, and F164L in complex with glucose, sucrose, trehalulose, or isomaltulose, X-ray diffraction structure determination and analysis at 1.7-2.15 A resolution [Lipski 2013]
Cloning in Rhizobium sp.: gene mutB, recombinant expression of wild-type and mutant enzymes [Lipski 2013]; gene mutB, DNA and amino acid sequence determination and analysis, phylogenetic analysis, cloning and expression of wild-type and insertional disruption mutant in Escherichia coli strain BL21 (DE3) [Goulter 2012]
Purification in Rhizobium sp.: recombinant wild-type and mutant enzymes [Lipski 2013]; recombinant enzyme from Escherichia coli strain BL21(DE3) [Goulter 2012]
Application in Rhizobium sp.: food industry (sucrose isomerase activity is used industrially for the conversion of sucrose into isomers, particularly isomaltulose or trehalulose, which have properties advantageous over sucrose for some food uses. The industrial potential may be further enhanced by selection for variants that do not catabolize the sucrose substrate) [Goulter 2012]
Names used in Rhizobium sp.: MutB [Lipski 2013]; sucrose isomerase [Lipski 2013, Goulter 2012]

Protein in Erwinia sp. D12: studied in [Mu 2014]
Natural substrates and products in Erwinia sp. D12: sucrose <=> 6-O-alpha-D-Glucopyranosyl-D-fructofuranose [Mu 2014]
Substrates and products in Erwinia sp. D12: the enzyme catalyzes the enzymatic rearrangement of the alpha-1,2 linkage between glucose and fructose to an alpha-1,6 linkage (producing isomaltulose) or alpha-1,4 linkage (producing trehalulose). In addition, the enzyme hydrolyzes sucrose to produce small amounts of glucose and fructose monosaccharides [Mu 2014]
Inhibitors (-) in Erwinia sp. D12: Ag+ (inactivation) [Mu 2014]; Hg2+ (inactivation) [Mu 2014]
KM in Erwinia sp. D12: 0.138 mM for sucrose (pH not specified in the publication, 40°C, native enzyme) [Mu 2014]
Specific activity in Erwinia sp. D12: 19.8 µmol/min/mg (pH not specified in the publication, 40°C, native enzyme) [Mu 2014]
Function in Erwinia sp. D12: physiological function (physiological functions of isomaltulose and biochemical properties of sucrose isomerases, as well as biological isomaltulose production from sucrose using sucrose isomerase, overview) [Mu 2014]
Source tissue in Erwinia sp. D12: optimization of enzyme production from native free cells, culture conditions optimization, overview [Mu 2014]
Variants in Erwinia sp. D12: immobilization of cells expressing the wild-type enzyme on alginate cell pellets for isomaltulose production, overview. The operational stability and enzyme half-life are significantly improved [Mu 2014]
Subunits in Erwinia sp. D12: x * 63000, native enzyme [Mu 2014]
Temperature optimum in Erwinia sp. D12: 40 °C [Mu 2014]
Application in Erwinia sp. D12: in contrast to sucrose, isomaltulose is scarcely fermented by oral microbes and effectively inhibits the formation of water-insoluble glucans, showing that it is particularly suitable as a noncariogenic sucrose replacement [Mu 2014]; synthesis (isomaltulose (alpha-D-glucopyranosyl-1,6-D fructofuranose) is a carbohydrate used as ideal sucrose substitute. Sucrose isomerase is widely used in industries for the production of isomaltulose. The enzyme catalyzes the isomerization of sucrose into isomaltulose and trehalulose and may hydrolyze sucrose to produce small amounts of glucose and fructose) [Mu 2014]
Names used in Erwinia sp. D12: Sucrose alpha-glucosyltransferase [Mu 2014]; sucrose isomerase [Mu 2014]; Trehalulose synthase [Mu 2014]

Protein in Erwinia sp.: studied in [Contesini 2013]
Natural substrates and products in Erwinia sp.: sucrose -> 1-O-alpha-D-glucopyranosyl-D-fructofuranose + alpha-D-glucosylpyranosyl-1,6-D-fructofuranose [Contesini 2013]
Substrates and products in Erwinia sp.: sucrose -> 1-O-alpha-D-glucopyranosyl-D-fructofuranose + alpha-D-glucosylpyranosyl-1,6-D-fructofuranose (the purified sucrose isomerase converts sucrose into 63% of isomaltulose and 30% of trehalulose at pH 6.3 and 33°C. Optimal reaction conditions for the conversion of sucrose into isomaltulose catalyzed by the immobilized sucrose isomerase is at a pH range 6.0-6.5 and 35-40°C) [Contesini 2013]
Specific activity in Erwinia sp.: 2.16 µmol/min/mg (crude enzyme, pH 6.3, 33°C) [Contesini 2013]; 38.75 µmol/min/mg (purified native enzyme, pH 6.3, 33°C) [Contesini 2013]
Variants in Erwinia sp.: enzyme immobilization by adsorption on a chromatographic resin, optimal reaction conditions for the conversion of sucrose into isomaltulose catalyzed by the immobilized sucrose isomerase is at a pH range 6.0-6.5 and 35-40°C [Contesini 2013]
Subunits in Erwinia sp.: x * 65000, SDS-PAGE [Contesini 2013]
Molecular weight in Erwinia sp.: 65000 Da (x * 65000, SDS-PAGE) [Contesini 2013]
pH optimum in Erwinia sp.: 6.3 [Contesini 2013]
Temperature optimum in Erwinia sp.: 30-35 °C [Contesini 2013]
pH stability in Erwinia sp.: 5-7 (purified native enzyme, stable at) [Contesini 2013]
Thermal stability in Erwinia sp.: 30 °C (purified native enzyme, stable below) [Contesini 2013]
Purification in Erwinia sp.: native enzyme 17.9fold by adsorption on a chromatographic resin [Contesini 2013]
Names used in Erwinia sp.: sucrose isomerase [Contesini 2013]

Protein in Rhizobium sp. MX-45: mutB (M1E1F6) [Mu 2014]
Natural substrates and products in Rhizobium sp. MX-45: the isomaltulose-producing enzyme from Pseudomonas mesoacidophila MX-45 shows the main product trehalulose. It is also named alpha-glucosyltransferase and is renamed trehalulose synthase [Mu 2014]; sucrose <=> 6-O-alpha-D-Glucopyranosyl-D-fructofuranose [Mu 2014]
Substrates and products in Rhizobium sp. MX-45: the enzyme catalyzes the enzymatic rearrangement of the alpha-1,2 linkage between glucose and fructose to an alpha-1,6 linkage (producing isomaltulose) or alpha-1,4 linkage (producing trehalulose). In addition, the enzyme hydrolyzes sucrose to produce small amounts of glucose and fructose monosaccharides [Mu 2014]
Function in Rhizobium sp. MX-45: physiological function (physiological functions of isomaltulose and biochemical properties of sucrose isomerases, as well as biological isomaltulose production from sucrose using sucrose isomerase, overview) [Mu 2014]
Variants in Rhizobium sp. MX-45: F164L (enzyme mutant structure analysis) [Mu 2014]; R284C (enzyme mutant structure analysis) [Mu 2014]
Crystal structure in Rhizobium sp. MX-45: crystal structure determinations of enzyme mutants F164L and R284C, PDB IDs 4H2C, 4GIN, 4GI6, 4GI8, 4GIA, and 4GI9, interacting compounds are Ca2+, glycerin, D-glucose, and Tris [Mu 2014]
Application in Rhizobium sp. MX-45: in contrast to sucrose, isomaltulose is scarcely fermented by oral microbes and effectively inhibits the formation of water-insoluble glucans, showing that it is particularly suitable as a noncariogenic sucrose replacement [Mu 2014]; synthesis (isomaltulose (alpha-D-glucopyranosyl-1,6-D fructofuranose) is a carbohydrate used as ideal sucrose substitute. Sucrose isomerase is widely used in industries for the production of isomaltulose. The enzyme catalyzes the isomerization of sucrose into isomaltulose and trehalulose and may hydrolyze sucrose to produce small amounts of glucose and fructose) [Mu 2014]
Names used in Rhizobium sp. MX-45: Sucrose alpha-glucosyltransferase [Mu 2014]; sucrose isomerase [Mu 2014]; Trehalulose synthase [Mu 2014]

Protein in Enterobacter sp.: studied in [Cho 2007, Lee 2011]
Substrates and products in Enterobacter sp.: sucrose -> alpha-D-glucopyranosyl-1,1-D-fructofuranose (product: more than 90% conversion of sucrose. Small amounts of trehalulose, glucose, and fructose are produced as by-products) [Cho 2007]
Variants in Enterobacter sp.: isomaltulose production via yeast surface display of sucrose isomerase from Enterobacter sp. strain FMB-1 on Saccharomyces cerevisiae strain EBY100, stable at a broad range of temperatures (35-55°C) and pHs (pH 5-7) with optimal temperature and pH at 45°C and pH 7.0, respectively [Lee 2011]
pH optimum in Enterobacter sp.: 6 (recombinant enzyme expressed in Escherichia coli strain DH10B) [Lee 2011]; 7 (recombinant enzyme displayed on Saccharomyces cerevisiae surface) [Lee 2011]
Temperature optimum in Enterobacter sp.: 45 °C (recombinant enzyme displayed on Saccharomyces cerevisiae surface and expressed in Escherichia coli strain DH10B) [Lee 2011]
Temperature range in Enterobacter sp.: 35-60 °C (recombinant enzyme displayed on Saccharomyces cerevisiae surface shows higher activity than the enzyme expressed in Escherichia coli strain DH10B) [Lee 2011]
pH stability in Enterobacter sp.: 5-7 (recombinant enzyme displayed on Saccharomyces cerevisiae surface, stable at) [Lee 2011]
Thermal stability in Enterobacter sp.: 35-55 °C (recombinant enzyme displayed on Saccharomyces cerevisiae surface, stable at, half-life at 50°C is 2.4 h) [Lee 2011]
Cloning in Enterobacter sp.: cloning and expression in Escherichia coli strain DH10B, expression on cell surface of Saccharomyces cerevisiae strain FMB-1 [Lee 2011]
Application in Enterobacter sp.: synthesis (strain FMB1 show more than 90% conversion of sucrose at 4 g per l into isomaltulose in 2 days, with small amounts of trehalulose, glucose, and fructose as by-products. Use of strain in industrial production of isomaltulose) [Cho 2007]
Names used in Enterobacter sp.: sucrose isomerase [Lee 2011]

Protein in Pectobacterium carotovorum: S5YEW8 [Nam 2014]
Natural substrates and products in Pectobacterium carotovorum: sucrose -> 1-O-alpha-D-glucopyranosyl-D-fructofuranose + alpha-D-glucosylpyranosyl-1,6-D-fructofuranose (production of trehalulose and isomaltulose in a ratio of 64:36) [Nam 2014]
Substrates and products in Pectobacterium carotovorum: sucrose -> 1-O-alpha-D-glucopyranosyl-D-fructofuranose + alpha-D-glucosylpyranosyl-1,6-D-fructofuranose (production of trehalulose and isomaltulose in a ratio of 64:36 at 40°C. The product ratio depends on the reaction temperature, overview. The amount of trehalulose increases from 47.5% to 79.1% as temperature is lowered from 50°C to 30°C) [Nam 2014]
Subunits in Pectobacterium carotovorum: x * 68800, about, sequence calculation [Nam 2014]
Molecular weight in Pectobacterium carotovorum: 68800 Da (x * 68800, about, sequence calculation) [Nam 2014]
pH optimum in Pectobacterium carotovorum: 6 [Nam 2014]
Temperature optimum in Pectobacterium carotovorum: 40 °C [Nam 2014]
pI in Pectobacterium carotovorum: 5.96 (sequence calculation) [Nam 2014]
Cloning in Pectobacterium carotovorum: DNA and amino acid sequence determination and analysis, sequence comparisons, functional expression of His6-tagged enzyme in Escherichia coli [Nam 2014]
Purification in Pectobacterium carotovorum: recombinant His6-tagged enzyme from Escherichia coli by nickle affinity chromatography and gel filtration [Nam 2014]
Names used in Pectobacterium carotovorum: SIase [Nam 2014]; sucrose isomerase [Nam 2014]

Protein in Paraburkholderia acidicola MX-45: MX-45 [Nagai 1994]; stain MX-45 [Ravaud 2005]; studied in [Ravaud 2007]; mutB (Q2PS28) [Watzlawick 2009, Hamerli 2011, Mu 2014]
Natural substrates and products in Paraburkholderia acidicola MX-45: the isomaltulose-producing enzyme from Pseudomonas mesoacidophila MX-45 shows the main product trehalulose. It is also named alpha-glucosyltransferase and is renamed trehalulose synthase [Mu 2014]; sucrose <=> 6-O-alpha-D-Glucopyranosyl-D-fructofuranose [Mu 2014]
Substrates and products in Paraburkholderia acidicola MX-45: sucrose -> 6-O-alpha-D-Glucopyranosyl-D-fructofuranose (product: isomaltulose + trehalulose. The ratio of trehalulose to isomaltulose increases at lower reaction temperatures. The optimal conditions for trehalulose production are pH 5.5-6.5 at 20 C) [Nagai 1994]; sucrose -> 6-O-alpha-D-Glucopyranosyl-D-fructofuranose [Ravaud 2005]; sucrose <=> isomaltulose + trehalulose + D-glucose (MutB catalyzes the isomerization of sucrose to mainly trehalulose (1-O-alpha-D-glucopyranosyl-beta-D-fructose)) [Watzlawick 2009]; the enzyme catalyzes the enzymatic rearrangement of the alpha-1,2 linkage between glucose and fructose to an alpha-1,6 linkage (producing isomaltulose) or alpha-1,4 linkage (producing trehalulose). In addition, the enzyme hydrolyzes sucrose to produce small amounts of glucose and fructose monosaccharides [Mu 2014]

Protein in Serratia plymuthica CBS 574.77: studied in [de Oliva-Neto 2009, Mu 2014]; smuA (D0VX20) (gene smuA) [Goerl 2012]
Natural substrates and products in Serratia plymuthica CBS 574.77: the enzyme catalyzes the isomerization of sucrose (alpha-D-glucosylpyranosyl-1,2-beta-D-fructofuranose) to trehalulose (alpha-D-glucosylpyranosyl-1,1-D-fructofuranose) and isomaltulose (alpha-D-glucosylpyranosyl-1,6-D-fructofuranose) [Goerl 2012]; sucrose -> 6-O-alpha-D-Glucopyranosyl-D-fructofuranose [Goerl 2012]; sucrose -> 1-O-alpha-D-glucopyranosyl-D-fructofuranose + alpha-D-glucosylpyranosyl-1,6-D-fructofuranose [Goerl 2012]; sucrose <=> 6-O-alpha-D-Glucopyranosyl-D-fructofuranose [Mu 2014]
Substrates and products in Serratia plymuthica CBS 574.77: sucrose -> isomaltulose (product: 89-94% yield) [de Oliva-Neto 2009]; sucrose -> 6-O-alpha-D-Glucopyranosyl-D-fructofuranose (isomerization of sucrose to isomaltulose is a highly efficient reaction, the formation of the beta-glucopyranosyl-enzyme complex followed by the nucleophilic attack of the 6'-OH group of fructose is concerted) [Goerl 2012]; sucrose -> 1-O-alpha-D-glucopyranosyl-D-fructofuranose + alpha-D-glucosylpyranosyl-1,6-D-fructofuranose (activity involves residues D241, E295, H368, and D369) [Goerl 2012]; the enzyme catalyzes the enzymatic rearrangement of the alpha-1,2 linkage between glucose and fructose to an alpha-1,6 linkage (producing isomaltulose) or alpha-1,4 linkage (producing trehalulose). In addition, the enzyme hydrolyzes sucrose to produce small amounts of glucose and fructose monosaccharides [Mu 2014]

Protein in Erwinia rhapontici NX-5: D9MPF2 [Li 2011, Li 2013, Mu 2014]; studied in [Ren 2011, Xu 2013, Wu 2016]
Natural substrates and products in Erwinia rhapontici NX-5: the enzyme catalyzes the isomerization of sucrose (alpha-D-glucosylpyranosyl-1,2-beta-D-fructofuranose) to isomaltulose (alpha-D-glucosylpyranosyl-1,6-D-fructofuranose) as the main product, and trehalulose (alpha-D-glucosylpyranosyl-1,1-D-fructofuranose) as minor product, and produces glucose and fructose in residual amounts because of sucrose hydrolysis [Xu 2013]; sucrose -> 1-O-alpha-D-glucopyranosyl-D-fructofuranose + alpha-D-glucosylpyranosyl-1,6-D-fructofuranose (product specificity of enzyme NX-5 towards isomaltulose and the role of the loop330-339 in NX-5 catalysis) [Xu 2013]; sucrose <=> 6-O-alpha-D-Glucopyranosyl-D-fructofuranose [Wu 2016, Mu 2014]
Substrates and products in Erwinia rhapontici NX-5: sucrose -> isomaltulose (99% conversion) [Li 2011]; sucrose -> isomaltulose + trehalulose [Ren 2011]; sucrose -> 1-O-alpha-D-glucopyranosyl-D-fructofuranose + alpha-D-glucosylpyranosyl-1,6-D-fructofuranose (product specificity of enzyme NX-5 towards isomaltulose and the role of the loop330-339 in NX-5 catalysis; product: main product isomaltulose, i.e. alpha-D-glucopyranosyl-1,6-D-fructofuranose or palatinose, and by-product trehalulose, i.e. alpha-D-glucopyranosyl-1,1-D-fructofuranose are two structural isomers of sucrose) [Xu 2013]; the enzyme catalyzes the enzymatic rearrangement of the alpha-1,2 linkage between glucose and fructose to an alpha-1,6 linkage (producing isomaltulose) or alpha-1,4 linkage (producing trehalulose). In addition, the enzyme hydrolyzes sucrose to produce small amounts of glucose and fructose monosaccharides [Mu 2014]

References:
[Nagai 1994] Nagai, Y.; Sugitani, T.; Tsuyuki, K. Characterization of alpha-glucosyltransferase from Pseudomonas mesoacidophila MX-45 (1994), Biosci. Biotechnol. Biochem., 58, 1789-1793.
[Zhang 2003b] Zhang, D.; Li, N.; Lok, S.M.; Zhang, L.H.; Swaminathan, K. Isomaltulose synthase (PalI) of Klebsiella sp. LX3. Crystal structure and implication of mechanism (2003), J. Biol. Chem., 278, 35428-35434.
[Ravaud 2005] Ravaud, S.; Watzlawick, H.; Haser, R.; Mattes, R.; Aghajari, N. Expression, purification, crystallization and preliminary x-ray crystallographic studies of the trehalulose synthase MutB from Pseudomonas mesoacidophila MX-45 (2005), Acta Crystallogr. Sect. F, F61, 100-103.
[Wu 2005] Wu, L.; Birch, R.G. Characterization of the highly efficient sucrose isomerase from Pantoea dispersa UQ68J and cloning of the sucrose isomerase gene (2005), Appl. Environ. Microbiol., 71, 1581-1590.
[Cho 2007] Cho, M.; Park, S.; Lim, J.K.; Kim, J.; Kim, J.H.; Kwon, D.Y.; Park, C. Conversion of sucrose into isomaltulose by Enterobacter sp. FMB1, an isomaltulose-producing microorganism isolated from traditional Korean food (2007), Biotechnol. Lett., 29, 453-458.
[Ravaud 2007] Ravaud, S.; Robert, X.; Watzlawick, H.; Haser, R.; Mattes, R.; Aghajari, N. Trehalulose synthase native and carbohydrate complexed structures provide insights into sucrose isomerization (2007), J. Biol. Chem., 282, 28126-28136.
[Watzlawick 2009] Watzlawick, H.; Mattes, R. Gene cloning, protein characterization, and alteration of product selectivity for the trehalulose hydrolase and trehalulose synthase from "Pseudomonas mesoacidophila" MX-45 (2009), Appl. Environ. Microbiol., 75, 7026-7036.
[de Oliva-Neto 2009] de Oliva-Neto, P.; Menao, P.T. Isomaltulose production from sucrose by Protaminobacter rubrum immobilized in calcium alginate (2009), Biores. Technol., 100, 4252-4256.
[Li 2011] Li, S.; Cai, H.; Qing, Y.; Ren, B.; Xu, H.; Zhu, H.; Yao, J. Cloning and characterization of a sucrose isomerase from Erwinia rhapontici NX-5 for isomaltulose hyperproduction (2011), Appl. Biochem. Biotechnol., 163, 52-63.
[Ren 2011] Ren, B.; Li, S.; Xu, H.; Feng, X.H.; Cai, H.; Ye, Q. Purification and characterization of a highly selective sucrose isomerase from Erwinia rhapontici NX-5 (2011), Bioprocess Biosyst. Eng., 34, 629-637.
[Hamerli 2011] Hamerli, D.; Birch, R.G. Transgenic expression of trehalulose synthase results in high concentrations of the sucrose isomer trehalulose in mature stems of field-grown sugarcane (2011), Plant Biotechnol. J., 9, 32-37.
[Lipski 2013] Lipski, A.; Watzlawick, H.; Ravaud, S.; Robert, X.; Rhimi, M.; Haser, R.; Mattes, R.; Aghajari, N. Mutations inducing an active-site aperture in Rhizobium sp. sucrose isomerase confer hydrolytic activity (2013), Acta Crystallogr. Sect. D, 69, 298-307.
[Contesini 2013] Contesini, F.; Carvalho, P.; Grosso, C.; Sato, H. Single-step purification, characterization and immobilization of a sucrose isomerase from Erwinia sp (2013), Biocatal. Agricult. Biotechnol., 2, 322-327.
[Li 2013] Li, S.; Xu, H.; Yu, J.; Wang, Y.; Feng, X.; Ouyang, P. Enhancing isomaltulose production by recombinant Escherichia coli producing sucrose isomerase: culture medium optimization containing agricultural wastes and cell immobilization (2013), Bioprocess Biosyst. Eng., 36, 1395-1405.
[Lee 2011] Lee, G.Y.; Jung, J.H.; Seo, D.H.; Hansin, J.; Ha, S.J.; Cha, J.; Kim, Y.S.; Park, C.S. Isomaltulose production via yeast surface display of sucrose isomerase from Enterobacter sp. FMB-1 on Saccharomyces cerevisiae (2011), Biores. Technol., 102, 9179-9184.
[Goerl 2012] Goerl, J.; Timm, M.; Seibel, J. Mechanism-oriented redesign of an isomaltulose synthase to an isomelezitose synthase by site-directed mutagenesis (2012), ChemBioChem, 13, 149-156.
[Goulter 2012] Goulter, K.C.; Hashimi, S.M.; Birch, R.G. Microbial sucrose isomerases: producing organisms, genes and enzymes (2012), Enzyme Microb. Technol., 50, 57-64.
[Nam 2014] Nam, C.H.; Seo, D.H.; Jung, J.H.; Koh, Y.J.; Jung, J.S.; Heu, S.; Oh, C.S.; Park, C.S. Functional characterization of the sucrose isomerase responsible for trehalulose production in plant-associated Pectobacterium species (2014), Enzyme Microb. Technol., 55, 100-106.
[Xu 2013] Xu, Z.; Li, S.; Li, J.; Li, Y.; Feng, X.; Wang, R.; Xu, H.; Zhou, J. The structural basis of Erwinia rhapontici isomaltulose synthase (2013), PLoS ONE, 8, e74788.
[Wu 2016] Wu, L.; Qiu, J.; Wu, S.; Liu, X.; Liu, C.; Xu, Z.; Li, S.; Xu, H. Bioinspired production of antibacterial sucrose isomerase-sponge for the synthesis of isomaltulose (2016), Adv. Synth. Catal., 358, 4030-4040 .
[Mu 2014] Mu, W.; Li, W.; Wang, X.; Zhang, T.; Jiang, B. Current studies on sucrose isomerase and biological isomaltulose production using sucrose isomerase (2014), Appl. Microbiol. Biotechnol., 98, 6569-6582 .
[Jung 2017] Jung, J.H.; Kim, M.J.; Jeong, W.S.; Seo, D.H.; Ha, S.J.; Kim, Y.W.; Park, C.S. Characterization of divergent pseudo-sucrose isomerase from Azotobacter vinelandii Deciphering the absence of sucrose isomerase activity (2017), Biochem. Biophys. Res. Commun., 483, 115-121 .